EC 1.1.1.84: dimethylmalate dehydrogenase

Class: Oxidoreductases (EC 1.-.-.-) > Acting on the CH-OH group of donors (EC 1.1.-.-) > With NAD(+) or NADP(+) as acceptor (EC 1.1.1.-)
Reaction catalysed:
- (R)-3,3-dimethylmalate + NAD(+) = 3-methyl-2-oxobutanoate + CO2 + NADH
Rhea reactions: (R)-3,3-dimethylmalate + NAD(+) = 3-methyl-2-oxobutanoate + CO2 + NADH (RHEA:13321)
Comments:
- Also acts on (R)-malate.
